A human gene variant entry

## Variations
  mutations; OmimVar: 611458

## Networks
  Glycosaminoglycan degradation (nt06012)
  Sphingolipid degradation (nt06014)

## Diseases
  Mucopolysaccharidosis type IV (H00123)
  GM1 gangliosidosis (H00281)

Name of this variant: GLB1 deficiency
KEGG variant 2720v1, Homo sapiens
Type: Loss of function
Gene: GLB1  galactosidase beta 1

## References
  Caciotti A et al. GM1 gangliosidosis and Morquio B disease: an update on genetic alterations and clinical findings. Biochim Biophys Acta 1812:782-90 (2011) doi:10.1016/j.bbadis.2011.03.018
